Type: protein
Organism: Homo sapiens

Curated causal relations that act on it:
ATAT1 (Alpha-tubulin N-acetyltransferase 1) stabilizes [this protein] by acetylation at Lys40 (DGQMPSDkTIGGGDD).
  Evidence (PMID 29703898; in vitro): Alpha-Tubulin acetyltransferase (alphaTAT1) is the major α-tubulin lysine-40 (K40) acetyltransferase in mammals, nematodes, and protozoa, and its activity plays a conserved role in several microtubule-based processes. The tubulin subunits of microtubules are acetylated, and lysine-40 (K40) of the alpha-tubulin subunit has been identified as an important conserved site of microtubule acetylation (6–8). This modification is considered a hallmark of stable, long-lived microtubules

Elongator complex (complex: ELP1, ELP6, ELP2, ELP5, ELP4, ELP3) up-regulates the activity of [this protein] by acetylation.
  Evidence (PMID 19185337; Homo sapiens, HEK-293 cell): Elongator Subunits Interact with the Microtubules and Are Required for Proper Acetylation of α-Tubulin.

NUMA1 (Nuclear mitotic apparatus protein 1) up-regulates [this protein] by binding.
  Evidence (PMID 11956313; Homo sapiens): Direct binding of numa to tubulin is mediated by a novel sequence motif in the tail domain that bundles and stabilizes microtubules.

SYK (Tyrosine-protein kinase SYK) up-regulates the activity of [this protein] by phosphorylation at Tyr432 (MAALEKDyEEVGIDS).
  Evidence (PMID 9490415; Homo sapiens, B-lymphocyte): Syk, Activated by Cross-linking the B-cell Antigen Receptor, Localizes to the Cytosol Where It Interacts with and Phosphorylates alpha-Tubulin on Tyrosine

cabazitaxel (chemical) down-regulates the activity of [this protein] by chemical inhibition.
  Evidence (PMID 21770474; Homo sapiens): Among these, larotaxel (XRP9881, formerly RPR109881A)[3,4] and cabazitaxel (XRP6258, TXD258, RPR116258A)[5] share a mechanism of action unique to taxanes, promoting tubulin assembly and stabilizing microtubules against cold-induced depolymerization

docetaxel anhydrous (chemical) down-regulates the activity of [this protein] by chemical inhibition.
  Evidence (PMID 23337758; Homo sapiens): Tubulin exists in the cell as dimers of α and β subunits, which complexes with a variety of regulatory proteins. There is a dynamic equilibrium between free and polymerized tubulin causing a state called "dynamic instability," which is a target of anticancer drugs, which inhibit tubulin through polymerization (taxanes, epothilones) or depolymerization (vinca alkaloids). Docetaxel-based therapy was the first such treatment to demonstrate a survival benefit in men with castration-resistant prostate cancer.

eribulin mesylate (chemical) down-regulates the activity of [this protein] by chemical inhibition.
  Evidence (PMID 16940412; Homo sapiens): The complex marine natural product halichondrin B was compared with NSC 707389 (E7389), a structurally simplified, synthetic macrocyclic ketone analog, which has been selected for clinical trials in human patients. NSC 707389 was invariably more potent than halichondrin B in its interactions with tubulin. Both compounds inhibited tubulin assembly, inhibited nucleotide exchange on beta-tubulin, and were noncompetitive inhibitors of the binding of radiolabeled vinblastine and dolastatin 10 to tubulin.

paclitaxel (chemical) down-regulates the activity of [this protein] by chemical inhibition.
  Evidence (PMID 28298489; Homo sapiens): Here we integrate a computational model for microtubule assembly with nanometer-scale fluorescence microscopy measurements to identify the kinetic and thermodynamic basis of kinetic stabilization by the MTAs paclitaxel, an assembly promoter, and vinblastine, a disassembly promoter. We identify two distinct modes of kinetic stabilization in live cells, one that truly suppresses on-off kinetics, characteristic of vinblastine, and the other a "pseudo" kinetic stabilization, characteristic of paclitaxel, that nearly eliminates the energy difference between the GTP- and GDP-tubulin thermodynamic states. By either mechanism, the main effect of both MTAs is to effectively stabilize the microtubule against disassembly in the absence of a robust GTP cap.

TTL (Tubulin--tyrosine ligase) down-regulates [this protein] by tyrosination.
  Evidence (PMID 22020298; Homo sapiens): Tubulin tyrosine ligase (ttl) adds a c-terminal tyr to __tubulin as part of a tyrosination/detyrosination cycle present in most eukaryotic cells. / ttl inhibits spontaneous tubulin polymerization

Regulated entity: TUBA4A
Identifier: P68366
Protein name: Tubulin alpha-4A chain